UDP-N-acetyl-alpha-D-glucosamine biosynthesis in Azoarcus olearius

Class: Nucleotide-sugar biosynthesis

Sub-pathway: N-acetyl-alpha-D-glucosamine 1-phosphate from alpha-D-glucosamine 6-phosphate (route II)
Step 2 of 2: Bifunctional protein GlmU, gene glmU (azo3637), UniProt A1KBP7, EC 2.7.7.23, 2.3.1.157
  alpha-D-glucosamine 1-phosphate + acetyl-CoA = N-acetyl-alpha-D-glucosamine 1-phosphate + CoA + H(+) [RHEA:13725]
  N-acetyl-alpha-D-glucosamine 1-phosphate + UTP + H(+) = UDP-N-acetyl-alpha-D-glucosamine + diphosphate [RHEA:13509]
  Cofactors: Mg(2+)
  Location: Cytoplasm
  Function: Catalyzes the last two sequential reactions in the de novo biosynthetic pathway for UDP-N-acetylglucosamine (UDP-GlcNAc). The C-terminal domain catalyzes the transfer of acetyl group from acetyl coenzyme A to glucosamine-1-phosphate (GlcN-1-P) to produce N-acetylglucosamine-1-phosphate (GlcNAc-1-P), which is converted into UDP-GlcNAc by the transfer of uridine 5-monophosphate (from uridine 5-triphosphate), a reaction catalyzed by the N-terminal domain.
  Evidence for the pathway: by sequence model

Sub-pathway: UDP-N-acetyl-alpha-D-glucosamine from N-acetyl-alpha-D-glucosamine 1-phosphate
Step 1 of 1: Bifunctional protein GlmU, gene glmU (azo3637), UniProt A1KBP7, EC 2.7.7.23, 2.3.1.157
  alpha-D-glucosamine 1-phosphate + acetyl-CoA = N-acetyl-alpha-D-glucosamine 1-phosphate + CoA + H(+) [RHEA:13725]
  N-acetyl-alpha-D-glucosamine 1-phosphate + UTP + H(+) = UDP-N-acetyl-alpha-D-glucosamine + diphosphate [RHEA:13509]
  Cofactors: Mg(2+)
  Location: Cytoplasm
  Evidence for the pathway: by sequence model
